Palmitic Acid (part 1 of 8)
Homo sapiens, Comparative Toxicogenomics Database, MeSH D019308

Palmitic Acid results in decreased expression of mRNA:
- A2M, AADAC, ABCA6, ABCC2, ABCG2, ABCG5, ABCG8, ACMSD, ACSL5, ACSM2A, ACSM2B, ACVR1C, AFM, AGMAT, AGMO, AGT, AGXT2, AKR1C1, ALDOB, AMBP, ANKRD9, APOA1, APOA2, APOA4, APOC1, APOC3, ARG1, AVEN, BAIAP2L2, BATF, BCL3, BLNK, BMP2, BTG2, C3orf85, C5, C8orf82, CARD16, CDC34, CDC42BPB, CDX2, CEACAM1, CEBPA, CEBPD, CEBPG, CFB, CHDH, CHKA, CHPT1, CIDEC, CLDN4, CREB3L3, CYP2C18, CYP2C8, CYP4A22, CYP4F12, CYP8B1, DAO, DDC, DGAT1, DGAT2, DIP2C-AS1, DLK2, DOK4, DUOX2, DUOXA2, EFNA1, EGLN1, EID2, ENDOG, EPHB4, ERICH4, ESR1, ESYT2, EZH2, F11, F2, FAM20A, FAM89B, FBP1, FBXL6, FOXL1, FRAT2, FST, G6PC1, GADD45B, GBA3, GBP1, GBP2, GBP4, GCKR, GCNT3, GHR, GLRX5, GLTPD2, GLYATL1, GOLT1A, GPAM, GPX2, GRB10, HABP4, HAO1, HAO2, HES1, HES4, HGH1, HNF4A, HNF4A-AS1, HNF4G, HSD17B2, HTRA3, IFIT2, IFIT3, IGFBP4, IL2RG, IL32, ISG20, JUN, KCNJ13, KIAA2013, KIF13A, KNG1, KRT15, KRT20, LAMC2, LCT, LEAP2, LINC01558, LIPC, LPIN2, LRRC66, LRRC75B, MAB21L4, MAP3K5, MAPK1, MAPK9, MBL2, MEP1A, MGLL, MIX23, MTTP, MXI1, NAGLU, MT-ND5, NEAT1, NFATC2, NFKB1, NFKB2, NHERF2, NHERF4 (PMID 39506029)
- NINJ2-AS1, NR2F1, NRIP1, NSMF, OAF, OAS1, ONECUT1, OSBP, OTUD1, PAH, PALM3, PARP12, PINK1, PIPOX, PITPNA, PKLR, PLAC8, PLG, PPARA, PPARD, PPARGC1B, PPP2R2D, PROX1, PRSS12, PTOV1, PZP, RAMP1, RARRES1, RASEF, RBP5, REL, RELA, RELB, RGN, RNF152, RREB1, S100G, SDCBP2, SELENOO, SERPINA1, SERPINA10, SERPINA3, SERPINA6, SERPIND1, SIAH2, SIK3, SLC25A18, SLC25A43, SLC26A3, SLC27A2, SLC2A5, SLC35D2, SLC4A4, SLC5A5, SLC66A2, SLC6A20, SLC9A2, SMAD1, SNX25, SNX30, SOWAHA, SOWAHB, SOWAHC, SPAG1, SPATA13, ST3GAL2, STARD10, SULF2, SULT1C2, SUN2, TAT, TF, TFDP1, TFF1, TM4SF5, TMEM163, TMEM200B, TMEM82, TMIGD1, TMT1B, TNFSF10, TP53INP2, TPGS1, TRAPPC10, TRIM47, MT-TE, MT-TP, MT-TV, TTC39C, TUBAL3, TYMP, UGT1A1, UGT1A3, UGT1A6, UGT1A9, UGT2B10, UST, VNN2, VSIG10L, VWA1, WEE1, XPNPEP2, YRDC, ZBTB7A, ZEB1, ZFP36L2, ZFYVE28, ZMYND15, ZXDC (PMID 39506029)
- MT1E, MT1F, MT1H, MT1X, MT2A (PMID 17658692)
- ACOX1, EHHADH, FGF21, PPARGC1A (PMID 30129056)
- GPX1, PDX1, SOD1 (PMID 18155663)
- CAT, GPX4 (PMID 39296152)
- NFE2L2, TFAM (PMID 32759940)
- LIPE (PMID 35565866)

Palmitic Acid results in decreased phosphorylation of protein:
- ABCC5, ABCF1, ACIN1, ADNP, AGFG1, AHDC1, AHNAK, AKAP1, AKAP13, AKT1S1, AMPD2, ANLN, ARID1A, ARL6IP4, ARVCF, ASXL2, ATF7, ATF7IP, ATP11B, BASP1, BCL3, BCLAF1, BET1L, BOD1L1, BRAF, CAV1, CBX3, CCDC6, CCDC9, CDC42EP4, CDKN1B, CEP170B, CHAF1A, CLIP1, COBLL1, CRIP2, CTR9, CTTN, DAB2IP, DBNL, DDX17, DDX24, DHX29, DKC1, DPF2, DYNC1LI1, EDC3, EIF4B, EXOSC9, FAM117B, FAM120A, SACK1B, FBXW9, FKBP15, FKBP5, FRS2, FUBP1, FXR2, GIGYF1, GOLGA4, GOSR1, GPATCH8, GTF2I, GTSE1, HACD3, HBP1, HDGF, HERC2, HNRNPK, HNRNPUL2, ITPRID2, JMJD6, KRT8, KRT80, LARP1, LIG1, LIMA1, LIMCH1, LMO7, MARCKS, MDN1, MED24, MIEF1, MISP, MTDH, NBN, NCAPD2, NDRG2, NELFE, NEXN, NFIL3, NUCKS1, NUP50, OBI1, OSBP, OXR1, PAK2, PCNP, PCNT, PFKFB3, PHLDB2, PIKFYVE, PLEC, PNKP, POF1B, PPP1R12A, PPP1R2, PRKCD, PRKD3, PROSER2, RACGAP1, RALBP1, RALGAPA2, RBM15, RBM34, RCC1, RPRD2, RPS6, RPS6KB1, SEC22B, SEPTIN9, SLC1A3, SLC4A1AP, SMG1, SON, SPAG1, SPAST, SPECC1, SRRM1, SRRM2, STAT3, SUGT1, TBC1D5, TCOF1, TFPT, CNOT12, TP53BP2, UBR4, UTP14A, WRNIP1, ZFYVE16, ZFYVE19, ZRANB2 (PMID 28073184)
- PRKAA1, PRKAA2 (PMID 38006352)
- ACACA (PMID 30738135)
- AKT1 (PMID 35747990)
- GSK3B (PMID 39296152)
- STK11 (PMID 26400185)

Palmitic Acid results in increased expression of mRNA:
- ADAMTS12, ADAMTS15, ADORA2B, AIF1L, ANOS1, ARL4D, CACNA2D1, CD244, CDAN1, CDH13, CDH4, CEMIP, CHI3L1, COL12A1, COL1A2, COL4A6, COL8A1, CTNNA3, CYTL1, DAAM2, DEPDC1, E2F3, E2F4, E2F8, EFEMP1, EPHA4, GFI1B, GLT8D2, GMEB1, GRIK2, HIF1A, ITGA11, JUND, KIF11, KLHL11, L1CAM, LAMP3, LGI1, LGI4, LIN28A, LINC02035, LINC02331, MAFB, MEIS1, MGARP, MSRB3, MYF6, NAALADL2, NALCN, NCAM1, NKX2-3, NOX1, NR2F2, NRF1, OLFM2, PBX3, PCDHB15, PCDHGB5, PCDHGC3, PDGFRB, PIK3R3, PNMA2, PODN, PODXL, PRDM11, RGS5, RNFT2, RTKN2, SCD5, SLC2A3, SMAD2, SP100, ST6GAL2, STAM-DT, STC2, SVEP1, THBS1, TMEM130, TMEM147-AS1, TRIM6, VCAN, ZFX, ZNF143, ZNF425, ZNF517, ZNF524, ZNF784 (PMID 39506029)
- ACSL5, ASB2, BEX2, BEX4, C11orf96, CDH15, CDH3, CORO2B, EGR1, IRF4, NTSR1, PARD6G-AS1, PDK4, PTX3, SBSN, TRIM39-RPP21, TXLNGY (PMID 32347412)
- CAT, CD36, CREB1, FOXO1, G6PC1, GPX1, PC, PCK2 (PMID 38431059)
- HAL, HAMP, IGF2, PSMC3IP, SERPINE1 (PMID 17658692)
- ACACA, FASN, SREBF1 (PMID 35565866)
- CCL3, CPT1A, CXCL8 (PMID 21745629)
- DDIT3, NR1H4, PPARA (PMID 30738135)
- GAD1, GAD2, SLC6A12 (PMID 37199045)
- IL6, TNF (PMID 37142143)
- LDHA, PCK1 (PMID 39296152)
- SELE, VCAM1 (PMID 26422990)
- ABCG1 (PMID 16730733)
- EDN1 (PMID 16895544)
- IL1B (PMID 30794626)
- NOS2 (PMID 18155663)
- PPARGC1A (PMID 23056435)

Palmitic Acid results in increased phosphorylation of protein:
- ADD1, AEBP2, ATP7A, BAD, BCL2L13, BCL9L, BYSL, TSLIG2, CAMSAP2, CHCHD3, CNOT2, CRYBG1, CSPP1, CTNND1, DAB2, DBN1, DDX20, DIP2B, DMXL1, DNAJC15, DNAJC6, DNMT1, DTL, DYNC1LI2, EFHD2, EIF4EBP1, EIF5B, ESF1, FASN, G3BP1, GLCCI1, GTF3C1, HIVEP1, HUWE1, ITSN1, JMJD1C, KAT7, KCTD12, LAMTOR1, LEO1, MDC1, MFAP1, MKI67, MPDZ, MSL3, MTA3, MTBP, NCOA2, NCOR1, NF1, NOL8, NOLC1, NOP56, NR3C1, PAICS, PEX1, PIEZO1, PRKCE, PRPF40A, PTGES3, RAD18, RAPGEF2, RB1CC1, REPIN1, RRBP1, RRP1B, RRP9, SF3B2, SLC23A2, SMARCA4, SNAPIN, SOWAHC, SPAG7, SYNRG, TBC1D4, TFAP2C, TNS1, TOR1AIP2, TPD52L2, URI1, USP1, ZNF609, ZNF687 (PMID 28073184)
- MAPK14, MAPK8, MAPK9, RELA (PMID 21745629)
- MAPK1, MAPK3, SORT1 (PMID 24986865)
- AKT1, ERN1 (PMID 32283200)
- EIF2AK2 (PMID 30794626)
- IRS1 (PMID 38431059)
- NFKBIA (PMID 38006352)

Palmitic Acid results in increased expression of protein:
- BECN1, BNIP3, CCPG1, CDKN1A, CDKN2A, CXCL8, FUNDC1, GLB1, H2AX, IL6, LGALS3, LONP1, PINK1, PRKN (PMID 40023272)
- CYBB, ICAM1, NOX1, VCAM1 (PMID 27107694)
- FTH1, NCOA4, XBP1 (PMID 32283200)
- HMOX1, PIEZO1, RCC1L (PMID 37117602)
- ABCE1, RNASEL (PMID 24651439)
- CD36, NOX3 (PMID 38431059)
- FAS, SCD (PMID 37769864)
- HTR2A, HTR2B (PMID 27133527)
- MYD88, TLR4 (PMID 38006352)
- PPARG, SQSTM1 (PMID 30208301)
- EDN1 (PMID 16895544)
- FASN (PMID 37142143)
- HSPA5 (PMID 30738135)
- IL1B (PMID 30794626)
- SREBF1 (PMID 25943029)
- TNF (PMID 30958623)

Palmitic Acid results in decreased expression of protein:
- HMOX1, LIPE, NFE2L2, NQO1, PNPLA2 (PMID 38006352)
- BCL2, LAMP1, LAMP2 (PMID 40023272)
- ATG7, BECN1 (PMID 30208301)
- EDN1, EDNRA (PMID 35747990)
- PPARA, PPARGC1A (PMID 30129056)
- INS (PMID 18155663)
- PIK3CA (PMID 39296152)
- SIRT3 (PMID 30958623)
- SLC2A4 (PMID 28073184)

Palmitic Acid affects the expression of mRNA:
- BPTF, HIVEP1, NFKB2, NR1H4, NR1I2, NR3C1, RARB, SMAD3, SMAD4 (PMID 39506029)
- ABCA2, APP, BAX, CASP3, IL6, SLC38A2, SOCS3 (PMID 33736254)

Palmitic Acid affects the phosphorylation of protein:
- ARHGEF12, CHD3, DOCK7, DOT1L, GSK3A, NUP153, PRRC2B, SCAF1, SHROOM3, TOP2A, TP53BP1 (PMID 28073184)

Palmitic Acid results in increased activity of protein:
- CAT, GPX1 (PMID 38431059)
- CASP3 (PMID 34979142)
- MTOR (PMID 27133527)
- UCP2 (PMID 12858170)

Palmitic Acid results in increased secretion of protein:
- IL6, TNF (PMID 25815690)
- TGFB1 (PMID 30625377)

Palmitic Acid affects the localization of protein:
- MRTFA (PMID 21393865)
- YAP1 (PMID 37117602)

Palmitic Acid binds to protein:
- ALB (PMID 12044178)

Palmitic Acid results in increased expression of:
- BAX (PMID 15945276)

Palmitic Acid results in decreased expression of:
- BCL2 (PMID 15945276)

Palmitic Acid results in increased metabolism of protein:
- GABARAP (PMID 40023272)

Palmitic Acid results in decreased activity of protein:
- SIRT1 (PMID 25943029)

Palmitic Acid results in increased degradation of protein:
- SORT1 (PMID 24986865)

Palmitic Acid results in increased susceptibility to protein:
- TNF (PMID 22683933)

Interactions in context:
- [Palmitic Acid co-treated with Oleic Acid] affects the expression of ABCA1 mRNA (PMID 30547786)
- [Palmitic Acid co-treated with Oleic Acid co-treated with TNF protein] affects the expression of ABCA1 mRNA (PMID 30547786)
- [Palmitic Acid co-treated with Oleic Acid] results in decreased expression of ABCA1 mRNA (PMID 38953992)
- [Palmitic Acid co-treated with Arsenic] affects the expression of ABCC1 mRNA (PMID 33736254)
- [Palmitic Acid co-treated with Arsenic] results in increased expression of ABCC2 mRNA (PMID 33736254)
- dorsomorphin inhibits the reaction [nuciferine inhibits the reaction [Palmitic Acid results in increased expression of ACACA mRNA]] (PMID 35565866)
- Escin inhibits the reaction [[Palmitic Acid co-treated with Oleic Acid] results in increased expression of ACACA mRNA] (PMID 36905866)
- Fenofibrate inhibits the reaction [[Fructose co-treated with Palmitic Acid] results in decreased expression of ACACA protein modified form] (PMID 32730863)
- Fenofibrate inhibits the reaction [[Fructose co-treated with Palmitic Acid] results in increased expression of ACACA protein] (PMID 32730863)
- [Fructose co-treated with Palmitic Acid] results in decreased expression of ACACA protein modified form (PMID 32730863)
- [Fructose co-treated with Palmitic Acid] results in increased expression of ACACA protein (PMID 32730863)
- Ivermectin inhibits the reaction [Palmitic Acid results in decreased phosphorylation of ACACA protein] (PMID 30738135)
- nuciferine inhibits the reaction [Palmitic Acid results in increased expression of ACACA mRNA] (PMID 35565866)
- [Palmitic Acid co-treated with Oleic Acid] results in increased expression of ACACA mRNA (PMID 36905866)
- [Glucose co-treated with Palmitic Acid] results in decreased expression of ACADL mRNA (PMID 39265716)
- 2-(2,6-dimethyl-4-(3-(4-(methylthio)phenyl)-3-oxo-1-propenyl)phenoxyl)-2-methylpropanoic acid affects the reaction [[osteum co-treated with Palmitic Acid co-treated with Glucose co-treated with INS protein co-treated with TNF protein co-treated with IL1B protein co-treated with TNF protein] results in decreased expression of ACADSB mRNA] (PMID 32613381)
- [osteum co-treated with Palmitic Acid co-treated with Glucose co-treated with INS protein co-treated with TNF protein co-treated with IL1B protein co-treated with TNF protein] results in decreased expression of ACADSB mRNA (PMID 32613381)
- Rosiglitazone affects the reaction [[osteum co-treated with Palmitic Acid co-treated with Glucose co-treated with INS protein co-treated with TNF protein co-treated with IL1B protein co-treated with TNF protein] results in decreased expression of ACADSB mRNA] (PMID 32613381)
- [Palmitic Acid co-treated with Arsenic] affects the expression of ACKR3 mRNA (PMID 33736254)
- Escin inhibits the reaction [[Palmitic Acid co-treated with Oleic Acid] results in decreased expression of ACOX1 mRNA] (PMID 36905866)
- [Glucose co-treated with Palmitic Acid] results in decreased expression of ACOX1 mRNA (PMID 39265716)
- nuciferine inhibits the reaction [Palmitic Acid results in decreased expression of ACOX1 mRNA] (PMID 30129056)
- [Palmitic Acid co-treated with Oleic Acid] results in decreased expression of ACOX1 mRNA (PMID 36905866)
- PPARGC1A protein promotes the reaction [nuciferine inhibits the reaction [Palmitic Acid results in decreased expression of ACOX1 mRNA]] (PMID 30129056)
- [Glucose co-treated with Palmitic Acid] results in decreased expression of ACSL1 mRNA (PMID 39265716)
- [Palmitic Acid co-treated with Oleic Acid] affects the expression of ACSL1 mRNA (PMID 30547786)
- [Palmitic Acid co-treated with Oleic Acid co-treated with TNF protein] affects the expression of ACSL1 mRNA (PMID 30547786)
- [Palmitic Acid co-treated with Oleic Acid co-treated with TNF protein] results in increased expression of ACSL4 mRNA (PMID 30547786)
- ACSL5 protein affects the susceptibility to Palmitic Acid (PMID 32347412)
- [ACSL5 protein affects the susceptibility to Palmitic Acid] which affects the abundance of Adenosine Triphosphate (PMID 32347412)
- [Oleic Acid co-treated with Palmitic Acid] results in increased expression of ACTA2 mRNA (PMID 26187275)
- lactucin inhibits the reaction [[[Palmitic Acid co-treated with Oleic Acid] results in increased abundance of Fatty Acids, Nonesterified] which results in increased expression of ADAM17 mRNA] (PMID 36055749)
- [[Palmitic Acid co-treated with Oleic Acid] results in increased abundance of Fatty Acids, Nonesterified] which results in increased expression of ADAM17 mRNA (PMID 36055749)
- MRI-1867 inhibits the reaction [[osteum co-treated with Palmitic Acid] results in decreased expression of ADIPOQ mRNA] (PMID 31454063)
- MRI-1867 inhibits the reaction [[osteum co-treated with Palmitic Acid] results in decreased expression of ADIPOQ protein] (PMID 31454063)
- [osteum co-treated with Palmitic Acid] results in decreased expression of ADIPOQ mRNA (PMID 31454063)
- [osteum co-treated with Palmitic Acid] results in decreased expression of ADIPOQ protein (PMID 31454063)
- MRI-1867 inhibits the reaction [[osteum co-treated with Palmitic Acid] results in decreased expression of ADIPOR1 protein] (PMID 31454063)
- [osteum co-treated with Palmitic Acid] results in decreased expression of ADIPOR1 protein (PMID 31454063)
- MRI-1867 inhibits the reaction [[osteum co-treated with Palmitic Acid] results in decreased expression of ADIPOR2 protein] (PMID 31454063)
- [osteum co-treated with Palmitic Acid] results in decreased expression of ADIPOR2 protein (PMID 31454063)
- [Palmitic Acid co-treated with Oleic Acid] affects the expression of AGPAT2 mRNA (PMID 30547786)
- [Palmitic Acid co-treated with Oleic Acid co-treated with TNF protein] affects the expression of AGPAT2 mRNA (PMID 30547786)
- [Palmitic Acid co-treated with Oleic Acid co-treated with TNF protein] affects the expression of AGPAT5 mRNA (PMID 30547786)
- [Palmitic Acid co-treated with Arsenic] affects the expression of AHR mRNA (PMID 33736254)
- [Palmitic Acid co-treated with Oleic Acid] affects the expression of AHR mRNA (PMID 30547786)
- [Palmitic Acid co-treated with Oleic Acid co-treated with TNF protein] affects the expression of AHR mRNA (PMID 30547786)
- 4-phenylbutyric acid inhibits the reaction [Palmitic Acid inhibits the reaction [INS protein results in increased phosphorylation of AKT1 protein]] (PMID 32283200)
- Agmatine inhibits the reaction [Palmitic Acid results in decreased phosphorylation of AKT1 protein] (PMID 35747990)
- albiflorin inhibits the reaction [[Palmitic Acid co-treated with Glucose] results in increased phosphorylation of AKT1 protein] (PMID 37523837)
- [Cadmium Chloride results in increased abundance of Cadmium] inhibits the reaction [Palmitic Acid results in decreased phosphorylation of AKT1 protein] (PMID 39296152)
- Cyclosporine inhibits the reaction [Palmitic Acid results in decreased phosphorylation of AKT1 protein] (PMID 40023272)
- dorsomorphin inhibits the reaction [Agmatine inhibits the reaction [Palmitic Acid results in decreased phosphorylation of AKT1 protein]] (PMID 35747990)
- ferric ammonium citrate inhibits the reaction [Palmitic Acid inhibits the reaction [INS protein results in increased phosphorylation of AKT1 protein]] (PMID 32283200)
- [Palmitic Acid co-treated with Arsenic] affects the expression of AKT1 mRNA (PMID 33736254)
- [Palmitic Acid co-treated with Glucose] results in increased phosphorylation of AKT1 protein (PMID 37523837)
- Palmitic Acid inhibits the reaction [Arsenic Trioxide results in decreased phosphorylation of AKT1 protein] (PMID 30362509)
- Palmitic Acid inhibits the reaction [INS protein results in increased phosphorylation of AKT1 protein] (PMID 32283200, 38431059)
- Palmitic Acid inhibits the reaction [TNF protein results in increased phosphorylation of AKT1 protein] (PMID 22683933)
- STF 083010 inhibits the reaction [Palmitic Acid inhibits the reaction [INS protein results in increased phosphorylation of AKT1 protein]] (PMID 32283200)
- zhenwu decoction inhibits the reaction [[Palmitic Acid co-treated with Glucose] results in increased phosphorylation of AKT1 protein] (PMID 37523837)
- ALB protein binds to Palmitic Acid (PMID 25451573)
- [ALB protein binds to Palmitic Acid] promotes the reaction [ALB protein results in increased reduction of Dithionitrobenzoic Acid] (PMID 25451573)
- [ALB protein binds to Palmitic Acid] promotes the reaction [Pyruvaldehyde results in increased oxidation of ALB protein] (PMID 25451573)
- [ALB protein modified form binds to Palmitic Acid] which results in decreased reduction of Dithionitrobenzoic Acid (PMID 25451573)
- Coptidis rhizoma extract inhibits the reaction [[Oleic Acid co-treated with Palmitic Acid] results in increased expression of ALB protein] (PMID 38103844)
- [Oleic Acid co-treated with Palmitic Acid] results in increased expression of ALB protein (PMID 38103844)
- Palmitic Acid inhibits the reaction [Fenoprofen binds to ALB protein] (PMID 9470966)
- [Palmitic Acid co-treated with Oleic Acid co-treated with TNF protein] results in increased expression of ANGPTL4 mRNA (PMID 30547786)
- [Palmitic Acid co-treated with Oleic Acid] results in increased expression of ANGPTL4 mRNA (PMID 30547786)
- [Palmitic Acid co-treated with Oleic Acid] affects the expression of ANXA2 mRNA (PMID 30547786)
- [Palmitic Acid co-treated with Oleic Acid co-treated with TNF protein] results in increased expression of ANXA2 mRNA (PMID 30547786)
- [Palmitic Acid co-treated with Arsenic] affects the expression of APEX2 mRNA (PMID 33736254)
- [Palmitic Acid co-treated with Arsenic] affects the expression of APP mRNA (PMID 33736254)
- [Palmitic Acid co-treated with Oleic Acid] affects the expression of ARG1 mRNA (PMID 30547786)
- [Palmitic Acid co-treated with Oleic Acid co-treated with TNF protein] affects the expression of ARG1 mRNA (PMID 30547786)
- [Palmitic Acid co-treated with Arsenic] affects the expression of ATF2 mRNA (PMID 33736254)
- Cyclosporine inhibits the reaction [Palmitic Acid results in increased expression of ATF4 protein] (PMID 40023272)
- Palmitic Acid results in increased expression of and affects the localization of ATF4 protein (PMID 40023272)
- Palmitic Acid results in increased expression of and affects the localization of ATF5 protein (PMID 40023272)
- 3-N-1(spermine)-7, 24-dihydroxy-5-cholestane 24-sulfate inhibits the reaction [[Palmitic Acid co-treated with Oleic Acid] results in increased expression of ATF6 mRNA] (PMID 32369900)
- [Palmitic Acid co-treated with Oleic Acid] results in increased expression of ATF6 mRNA (PMID 32369900)
- [Palmitic Acid co-treated with Arsenic] affects the expression of ATG10 mRNA (PMID 33736254)
- ATG5 protein promotes the reaction [Resveratrol inhibits the reaction [Palmitic Acid results in increased expression of SREBF1 protein]] (PMID 25943029)
- Escin inhibits the reaction [[Palmitic Acid co-treated with Oleic Acid] results in decreased expression of ATG5 protein] (PMID 36905866)
- [Palmitic Acid co-treated with Oleic Acid] results in decreased expression of ATG5 protein (PMID 36905866)
- ATG7 protein affects the reaction [trigonelline inhibits the reaction [Palmitic Acid results in increased expression of PPARG protein]] (PMID 30208301)
- ATG7 protein affects the reaction [trigonelline inhibits the reaction [Palmitic Acid results in increased expression of SREBF1 protein]] (PMID 30208301)
- Escin inhibits the reaction [[Palmitic Acid co-treated with Oleic Acid] results in decreased expression of ATG7 protein] (PMID 36905866)
- [Palmitic Acid co-treated with Oleic Acid] results in decreased expression of ATG7 protein (PMID 36905866)
- trigonelline inhibits the reaction [Palmitic Acid results in decreased expression of ATG7 protein] (PMID 30208301)
- [Palmitic Acid co-treated with Arsenic] affects the expression of ATP6V0C mRNA (PMID 33736254)
- [Palmitic Acid co-treated with Oleic Acid] affects the expression of B4GALT5 mRNA (PMID 30547786)
- [Palmitic Acid co-treated with Oleic Acid co-treated with TNF protein] affects the expression of B4GALT5 mRNA (PMID 30547786)
- 3-N-1(spermine)-7, 24-dihydroxy-5-cholestane 24-sulfate inhibits the reaction [[Palmitic Acid co-treated with Oleic Acid] results in increased expression of BAX mRNA] (PMID 32369900)
- [Palmitic Acid co-treated with Arsenic] affects the expression of BAX mRNA (PMID 33736254)
- [Palmitic Acid co-treated with Oleic Acid] results in increased expression of BAX mRNA (PMID 32369900)
- [Palmitic Acid co-treated with Glucose] results in increased expression of BBC3 mRNA (PMID 24451382)
- SIRT1 protein mutant form inhibits the reaction [[Palmitic Acid co-treated with Glucose] results in increased expression of BBC3 mRNA] (PMID 24451382)
- 3-N-1(spermine)-7, 24-dihydroxy-5-cholestane 24-sulfate inhibits the reaction [[Palmitic Acid co-treated with Oleic Acid] results in decreased expression of BCL2 mRNA] (PMID 32369900)
- [Palmitic Acid co-treated with Arsenic] results in increased expression of BCL2 mRNA (PMID 33736254)
- [Palmitic Acid co-treated with Cyclosporine] results in increased expression of BCL2 protein (PMID 40023272)
- [Palmitic Acid co-treated with Oleic Acid] results in decreased expression of BCL2 mRNA (PMID 32369900)
- BECN1 protein promotes the reaction [Resveratrol inhibits the reaction [Palmitic Acid results in increased expression of SREBF1 protein]] (PMID 25943029)
- [Palmitic Acid co-treated with Arsenic] affects the expression of BECN1 mRNA (PMID 33736254)
- trigonelline inhibits the reaction [Palmitic Acid results in decreased expression of BECN1 protein] (PMID 30208301)
- [Palmitic Acid co-treated with Arsenic] affects the expression of BFAR mRNA (PMID 33736254)
- [Palmitic Acid co-treated with Arsenic] affects the expression of BID mRNA (PMID 33736254)
- Cyclosporine inhibits the reaction [Palmitic Acid results in increased expression of BNIP3 protein] (PMID 40023272)
- [Palmitic Acid co-treated with Arsenic] affects the expression of BTG2 mRNA (PMID 33736254)
- 3-N-1(spermine)-7, 24-dihydroxy-5-cholestane 24-sulfate inhibits the reaction [[Palmitic Acid co-treated with Oleic Acid] results in increased expression of CASP3 mRNA] (PMID 32369900)
- 7-hydroxycoumarin inhibits the reaction [Palmitic Acid results in increased activity of CASP3 protein] (PMID 34979142)
- Fenofibrate inhibits the reaction [[Fructose co-treated with Palmitic Acid] results in increased activity of CASP3 protein] (PMID 32730863)
- [Fructose co-treated with Palmitic Acid] results in increased activity of CASP3 protein (PMID 32730863)
- [Palmitic Acid co-treated with Arsenic] affects the expression of CASP3 mRNA (PMID 33736254)
- [Palmitic Acid co-treated with Glucose] results in increased cleavage of CASP3 protein (PMID 24451382)
- [Palmitic Acid co-treated with Oleic Acid] results in increased expression of CASP3 mRNA (PMID 32369900)
- Palmitic Acid promotes the reaction [alpidem results in increased activity of CASP3 protein] (PMID 22700542)
- Palmitic Acid promotes the reaction [Clomipramine results in increased activity of CASP3 protein] (PMID 22700542)
- Palmitic Acid promotes the reaction [Clozapine results in increased activity of CASP3 protein] (PMID 22700542)
- Palmitic Acid promotes the reaction [Cyclosporine results in increased activity of CASP3 protein] (PMID 22700542)
- Palmitic Acid promotes the reaction [Dipyridamole results in increased activity of CASP3 protein] (PMID 22700542)
- Palmitic Acid promotes the reaction [Estrone results in increased activity of CASP3 protein] (PMID 22700542)
- Palmitic Acid promotes the reaction [fipexide results in increased activity of CASP3 protein] (PMID 22700542)
- Palmitic Acid promotes the reaction [Flecainide results in increased activity of CASP3 protein] (PMID 22700542)
- Palmitic Acid promotes the reaction [Fluoxetine results in increased activity of CASP3 protein] (PMID 22700542)
- Palmitic Acid promotes the reaction [Fluvoxamine results in increased activity of CASP3 protein] (PMID 22700542)
- Palmitic Acid promotes the reaction [Imipramine results in increased activity of CASP3 protein] (PMID 22700542)
- Palmitic Acid promotes the reaction [Loratadine results in increased activity of CASP3 protein] (PMID 22700542)
- Palmitic Acid promotes the reaction [Mitoxantrone results in increased activity of CASP3 protein] (PMID 22700542)
- Palmitic Acid promotes the reaction [nefazodone results in increased activity of CASP3 protein] (PMID 22700542)
- Palmitic Acid promotes the reaction [Nimodipine results in increased activity of CASP3 protein] (PMID 22700542)
- Palmitic Acid promotes the reaction [Nortriptyline results in increased activity of CASP3 protein] (PMID 22700542)
- Palmitic Acid promotes the reaction [Phentolamine results in increased activity of CASP3 protein] (PMID 22700542)
- Palmitic Acid promotes the reaction [Propranolol results in increased activity of CASP3 protein] (PMID 22700542)
- Palmitic Acid promotes the reaction [Pyrimethamine results in increased activity of CASP3 protein] (PMID 22700542)
- Palmitic Acid promotes the reaction [Riluzole results in increased activity of CASP3 protein] (PMID 22700542)
- Palmitic Acid promotes the reaction [Risperidone results in increased activity of CASP3 protein] (PMID 22700542)
- Palmitic Acid promotes the reaction [Spironolactone results in increased activity of CASP3 protein] (PMID 22700542)
- Palmitic Acid promotes the reaction [Ticlopidine results in increased activity of CASP3 protein] (PMID 22700542)
- Palmitic Acid promotes the reaction [Troglitazone results in increased activity of CASP3 protein] (PMID 22700542)
- Palmitic Acid promotes the reaction [zileuton results in increased activity of CASP3 protein] (PMID 22700542)
- Scopoletin inhibits the reaction [Palmitic Acid results in increased activity of CASP3 protein] (PMID 34979142)
- SIRT1 protein inhibits the reaction [[Palmitic Acid co-treated with Glucose] results in increased cleavage of CASP3 protein] (PMID 24451382)
- Palmitic Acid promotes the reaction [alpidem results in increased activity of CASP7 protein] (PMID 22700542)
- Palmitic Acid promotes the reaction [Clomipramine results in increased activity of CASP7 protein] (PMID 22700542)
- Palmitic Acid promotes the reaction [Clozapine results in increased activity of CASP7 protein] (PMID 22700542)
- Palmitic Acid promotes the reaction [Cyclosporine results in increased activity of CASP7 protein] (PMID 22700542)
- Palmitic Acid promotes the reaction [Dipyridamole results in increased activity of CASP7 protein] (PMID 22700542)
- Palmitic Acid promotes the reaction [Estrone results in increased activity of CASP7 protein] (PMID 22700542)
- Palmitic Acid promotes the reaction [fipexide results in increased activity of CASP7 protein] (PMID 22700542)
